Reaction: D-allose (MNXM732104) [side 1] = D-allose (MNXM732104) [side 2]
Mass and charge balanced. Transport between compartments.
Compounds:
- D-allose (MNXM732104; chebi:40822), C6H12O6, charge 0, SMILES O=C[C@H](O)[C@H](O)[C@H](O)[C@H](O)CO

The same reaction in each source database:
- BiGG: D-Allose [cytosol] = D-Allose [extracellular]
- BiGG: D-Allose [periplasm] = D-Allose [extracellular]
- BiGG: D-Allose [model boundary] = D-Allose [extracellular]

Names: D-Allose transport (transport mechanism unknown - evidence from biolog data); Allose transport via diffusion (extracellular to periplasm); D-Allose exchange

Source identifiers: BiGG ALL_D_Et, BiGG ALLtex, BiGG EX_all__D_e
MetaNetX MNXR152957
